# gefF

Organism: Dictyostelium discoideum
Source: Gene Ontology annotations (dictyBase)

Targets (1):
- rasG (P15064), Ras GTPase: target of guanyl-nucleotide exchange factor activity, author statement, PMID 30967009

Regulator gene: DDB_G0293006, Ras guanine nucleotide exchange factor
